Pathway figure: Hedgehog (Hh) pathway activation
Paper: Hedgehog Signaling in Lung Cancer: From Oncogenesis to Cancer Treatment Resistance. Etienne Giroux-Leprieur, et al. Int J Mol Sci. 2018 Sep;19(9):2835. PMC6165231, F1
Text mining of the figure suggests these Homo sapiens genes: SHH, SMO, EGFR, SUFU

Caption: Hedgehog (Hh) pathway activation. At basal state, Ptch inhibits Smo, and Gli proteins are kept in the cytosol par suppressor of fused homolog (SUFU) (A). In canonical Hh pathway activation, Sonic Hedgehog (Shh) binds to Ptch, Smo is activated, leading to translocation of Gli in the nucleus and transcription of target genes. Non-canonical Hh Pathway activation involves Epidermal Growth Factor receptor (EGFR), TGF-β, AKT-PI3K, and TNF-α pathways, with direct activation of Gli without Smo activation (B).
